Organism: Mesorhizobium sp. BNC1
Source: RegPrecise 3
Regulator type: Transcription factor
Regulation mode: repressor
Size: 11 genes in 4 operons
Method: comparative genomics reconstruction; positions are relative to the first gene's start codon

Regulated operons:
- mbfA. Site: AGTTTAGAATTATTCTAATCA at -37 (score 6.4). Genes: mbfA (Meso_4072): membrane-bound ferritin.
- sufS2-sufB-sufC-sufD-sufS1-PF01883-sufA. Site: AGTTTAGAACTGTTCAAAACT at -131 (score 6.5). Genes: sufS2 (Meso_1782): Cysteine desulfurase (EC 2.8.1.7); sufB (Meso_1781): ABC transporter involved in Fe-S cluster assembly, permease protein; sufC (Meso_1780): ABC transporter involved in Fe-S cluster assembly, ATP-binding protein; sufD (Meso_1779): ABC transporter involved in Fe-S cluster assembly, permease protein; sufS1 (Meso_1778): Cysteine desulfurase (EC 2.8.1.7), SufS subfamily; PF01883 (Meso_1777): PaaD-like protein (DUF59) involved in Fe-S cluster assembly; sufA (Meso_1776): Iron binding protein SufA for iron-sulfur cluster assembly.
- fbpA-fbpB. Site: AGTTTAGAATAATTCTAAACT at -143 (score 6.9). Genes: fbpA (Meso_0170): Ferric iron ABC transporter, periplasmic protein; fbpB (Meso_0169): Ferric iron ABC transporter, permease protein.
- fssA. Site: ATTTTAGAATTGTTCCAAAAA at -44 (score 6). Genes: fssA (Meso_4037): putative nifU-like iron-sulphur cluster scaffold protein.

Regulon: Irr regulon
Biological process: Iron homeostasis
Effector: Heme
Regulator family: FUR
Regulator locus tag: Meso_3940
Regulog: Irr - Rhizobiales
